A KEGG ortholog group

Reactions catalysed
N,N-Dimethylglycine + Tetrahydrofolate + Oxygen <=> Sarcosine + 5,10-Methylenetetrahydrofolate + Hydrogen peroxide (R01564)

Pathways
Glycine, serine and threonine metabolism (map00260)
One carbon pool by folate (map00670)
Metabolic pathways (map01100)

Modules
Betaine degradation, bacteria, betaine => pyruvate (M00975)

Functional classification
Enzymes > 1. Oxidoreductases > 1.5  Acting on the CH-NH group of donors > 1.5.3  With oxygen as acceptor > 1.5.3.10  this ortholog

This ortholog is dimethylglycine oxidase.
KEGG ortholog K00309
Symbol: dmg
EC: 1.5.3.10

Cross-references
COG: COG0404 COG0665
GO: 0047866

References
Meskys R et al. Organization of the genes involved in dimethylglycine and sarcosine degradation in Arthrobacter spp.: implications for glycine betaine catabolism. Eur J Biochem 268:3390-8 (2001) doi:10.1046/j.1432-1327.2001.02239.x
